Mechanisms of IFI44L in human diseases
Unraveling IFI44L’s biofunction in human disease. Juan Du, et al. Front Oncol. 2024;14(NA). PMC11682996, F1

Mechanisms of IFI44L. IFI44L is not only a target gene for upstream molecules like RNA and protein, but can also affect some pathways such as JAK/STAT1, Type1 IFN, and Caspase-3/Bcl-2/Bax signaling pathway, playing a vital role in human diseases

Possible Homo sapiens genes, matched automatically to the figure's text: IFNAR2, RIPK3, TBK1, IFNAR1, TREM1, TLR7, BAX
